SNARE complex (Cplx3, Snap25, Stx1a, Vamp2)
Organism: Rattus norvegicus
Source: CORUM 5.0

Subunits:
1. Cplx3
2. Snap25
3. Stx1a
4. Vamp2